# PPARG (peroxisome proliferator activated receptor gamma)

Organism: Homo sapiens
Source: TRRUST v2
Content: regulatory links found by sentence-based text mining and checked by hand

Activated targets (25):
- ABCG2 (ATP binding cassette subfamily G member 2 (JR blood group)): PMID 16785230
- ACAT1 (acetyl-CoA acetyltransferase 1): PMID 19049899
- ADIPOQ (adiponectin, C1Q and collagen domain containing): PMID 20484463, 18373719, 19833717
- ANGPTL4 (angiopoietin like 4): PMID 15190076, 14570927
- BAD (BCL2 associated agonist of cell death): PMID 14960510
- BRS3 (bombesin receptor subtype 3): PMID 17355223
- CD36 (CD36 molecule (CD36 blood group)): PMID 11795270, 15104237, 17322100
- CD83 (CD83 molecule): PMID 15356156
- CDKN1A (cyclin dependent kinase inhibitor 1A): PMID 15041706
- CPT1B (carnitine palmitoyltransferase 1B): PMID 15356291
- ERO1A (endoplasmic reticulum oxidoreductase 1 alpha): PMID 18177270
- FABP4 (fatty acid binding protein 4): PMID 11574398, 17322100, 21047783
- FASLG (Fas ligand): PMID 18293083
- GK (glycerol kinase): PMID 14749268
- LIPE (lipase E, hormone sensitive type): PMID 16269451
- PLIN2 (perilipin 2): PMID 11420178, 16403437, 17322100, 19571381
- POU2F1 (POU class 2 homeobox 1): PMID 12881480
- PTEN (phosphatase and tensin homolog): PMID 11378386, 16425225, 16775433, 20198337
- RARB (retinoic acid receptor beta): PMID 12839938
- RETN (resistin): PMID 20360975, 12504108
- SAT1 (spermidine/spermine N1-acetyltransferase 1): PMID 14506281, 14750214
- SLC5A5 (solute carrier family 5 member 5): PMID 17614769
- TP53 (tumor protein p53): PMID 14960510, 16887883
- UGT1A9 (UDP glucuronosyltransferase family 1 member A9): PMID 12582161
- VLDLR (very low density lipoprotein receptor): PMID 19861583

Repressed targets (18):
- AGER (advanced glycosylation end-product specific receptor): PMID 18855759
- APOB (apolipoprotein B): PMID 16542871
- APOBR (apolipoprotein B receptor): PMID 12700342
- BCL2L1 (BCL2 like 1): PMID 14960510
- CCND1 (cyclin D1): PMID 15041706, 15193259, 15486348
- CCNE1 (cyclin E1): PMID 14960510
- CFLAR (CASP8 and FADD like apoptosis regulator): PMID 17172826
- CSF1 (colony stimulating factor 1): PMID 18566389
- EGFR (epidermal growth factor receptor): PMID 15486348
- ICAM1 (intercellular adhesion molecule 1): PMID 17425601
- MMP9 (matrix metallopeptidase 9): PMID 20021931
- MYC (MYC proto-oncogene, bHLH transcription factor): PMID 11973610
- PDK2 (pyruvate dehydrogenase kinase 2): PMID 15955060
- REN (renin): PMID 18483152, 17785633
- SLC2A4 (solute carrier family 2 member 4): PMID 16670091
- SLC9A1 (solute carrier family 9 member A1): PMID 19887620
- TG (thyroglobulin): PMID 17614769
- TSHR (thyroid stimulating hormone receptor): PMID 17614769

Targets reported both ways (4):
- BCL2 (BCL2 apoptosis regulator): PMID 15067355, 14960510
- PTGS2 (prostaglandin-endoperoxide synthase 2): PMID 11412039, 14555539, 16506021, 10827178, 11278336
- ERP44 (endoplasmic reticulum protein 44): PMID 20484463
- CIITA (class II major histocompatibility complex transactivator): PMID 19358337, 11861426, 17611194

Targets, direction not stated (19):
- CEBPA (CCAAT enhancer binding protein alpha): PMID 15867211
- JAG1 (jagged canonical Notch ligand 1): PMID 20436223
- TXNIP (thioredoxin interacting protein): PMID 19808645
- TNFRSF11B (TNF receptor superfamily member 11b): PMID 12056809
- SOCS7 (suppressor of cytokine signaling 7): PMID 20357037
- CLDN2 (claudin 2): PMID 16688762
- KLF4 (KLF transcription factor 4): PMID 23275339
- DEFB103A (defensin beta 103A): PMID 20970965
- DBI (diazepam binding inhibitor, acyl-CoA binding protein): PMID 12015306
- NR1H3 (nuclear receptor subfamily 1 group H member 3): PMID 11604492
- CAV1 (caveolin 1): PMID 17764562
- NOTCH4 (notch receptor 4): PMID 20436223
- ATP2A2 (ATPase sarcoplasmic/endoplasmic reticulum Ca2+ transporting 2): PMID 22240811
- FGF1 (fibroblast growth factor 1): PMID 22522926
- HMOX1 (heme oxygenase 1): PMID 17413033
- MMP1 (matrix metallopeptidase 1): PMID 15090544
- CAT (catalase): PMID 20075562
- GDF15 (growth differentiation factor 15): PMID 14662774
- SERPINE1 (serpin family E member 1): PMID 10073956
